MNXR156812: EX ham

Reaction: hydroxylamine [side 1] = hydroxylamine [side 2]
Mass and charge balanced. Transport between compartments.

The same reaction in each source database:
- BiGG EX_ham_e (EX ham): Hydroxylamine [model boundary] = Hydroxylamine [extracellular]
- BiGG HAMt: Hydroxylamine [cytosol] = Hydroxylamine [extracellular]
